Regulator: NOD2
Type: protein
Organism: Homo sapiens
Identifier: Q9HC29
Protein name: Nucleotide-binding oligomerization domain-containing protein 2

Targets:
NOD2 up-regulates Autophagy (phenotype) (indirect). PMID 19898471
NOD2 up-regulates NfKb-p65/p50 (complex) (indirect). PMID 18079694
NOD2 up-regulates the activity of ATG16L1 by binding. PMID 19898471
NOD2 up-regulates the activity of RIPK2 by binding. PMID 17355968
NOD2 increases the expression of IRF4 by transcriptional regulation (indirect). PMID 24670424